DPF2
Type: protein
Organism: Homo sapiens
Identifier: Q92785
Protein name: Zinc finger protein ubi-d4

Targets:
1. DPF2 down-regulates Differentiation (phenotype) (indirect). PMID 24332853
2. DPF2 up-regulates the activity of NfKb-p65/p50 (complex) by binding. PMID 20460684
3. DPF2 up-regulates the activity of SWI/SNF complex (complex) by binding. PMID 20460684
4. DPF2 down-regulates the activity of ESRRA by binding. PMID 25713408
5. DPF2 down-regulates the activity of RUNX1 by binding. PMID 24332853
6. DPF2 is a component of Embryonic stem cell-specific SWI/SNF (complex). PMID 19279220